Target: RNFT1
Organism: Homo sapiens
Identifier: Q5M7Z0
Protein name: E3 ubiquitin-protein ligase RNFT1

Regulation collected from pathway and interaction resources:
BIRC6+RPS27A complex activates RNFT1 [SIGNOR; PMID 34199813]
BIRC6+UBA52 complex activates RNFT1 [SIGNOR; PMID 34199813]
BIRC6+UBB complex activates RNFT1 [SIGNOR; PMID 34199813]
BIRC6+UBC complex activates RNFT1 [SIGNOR; PMID 34199813]
RPS27A+UBE2A complex activates RNFT1 [SIGNOR; PMID 34199813]
RPS27A+UBE2B complex activates RNFT1 [SIGNOR; PMID 34199813]
RPS27A+UBE2C complex activates RNFT1 [SIGNOR; PMID 34199813]
RPS27A+UBE2D1 complex activates RNFT1 [SIGNOR; PMID 34199813]
RPS27A+UBE2D2 complex activates RNFT1 [SIGNOR; PMID 34199813]
RPS27A+UBE2D3 complex activates RNFT1 [SIGNOR; PMID 34199813]
RPS27A+UBE2D4 complex activates RNFT1 [SIGNOR; PMID 34199813]
RPS27A+UBE2E1 complex activates RNFT1 [SIGNOR; PMID 34199813]
RPS27A+UBE2E2 complex activates RNFT1 [SIGNOR; PMID 34199813]
RPS27A+UBE2E3 complex activates RNFT1 [SIGNOR; PMID 34199813]
RPS27A+UBE2G1 complex activates RNFT1 [SIGNOR; PMID 34199813]
RPS27A+UBE2G2 complex activates RNFT1 [SIGNOR; PMID 34199813]
RPS27A+UBE2H complex activates RNFT1 [SIGNOR; PMID 34199813]
RPS27A+UBE2I complex activates RNFT1 [SIGNOR; PMID 34199813]
RPS27A+UBE2J1 complex activates RNFT1 [SIGNOR; PMID 34199813]
RPS27A+UBE2J2 complex activates RNFT1 [SIGNOR; PMID 34199813]
RPS27A+UBE2K complex activates RNFT1 [SIGNOR; PMID 34199813]
RPS27A+UBE2L3 complex activates RNFT1 [SIGNOR; PMID 34199813]
RPS27A+UBE2L5 complex activates RNFT1 [SIGNOR; PMID 34199813]
RPS27A+UBE2L6 complex activates RNFT1 [SIGNOR; PMID 34199813]
RPS27A+UBE2M complex activates RNFT1 [SIGNOR; PMID 34199813]
RPS27A+UBE2N complex activates RNFT1 [SIGNOR; PMID 34199813]
RPS27A+UBE2NL complex activates RNFT1 [SIGNOR; PMID 34199813]
RPS27A+UBE2Q1 complex activates RNFT1 [SIGNOR; PMID 34199813]
RPS27A+UBE2Q2 complex activates RNFT1 [SIGNOR; PMID 34199813]
RPS27A+UBE2R2 complex activates RNFT1 [SIGNOR; PMID 34199813]
RPS27A+UBE2S complex activates RNFT1 [SIGNOR; PMID 34199813]
RPS27A+UBE2T complex activates RNFT1 [SIGNOR; PMID 34199813]
RPS27A+UBE2U complex activates RNFT1 [SIGNOR; PMID 34199813]
RPS27A+UBE2V1 complex activates RNFT1 [SIGNOR; PMID 34199813]
RPS27A+UBE2V2 complex activates RNFT1 [SIGNOR; PMID 34199813]
RPS27A+UBE2W complex activates RNFT1 [SIGNOR; PMID 34199813]
RPS27A+UBE2Z complex activates RNFT1 [SIGNOR; PMID 34199813]
UBA52+UBE2A complex activates RNFT1 [SIGNOR; PMID 34199813]
UBA52+UBE2B complex activates RNFT1 [SIGNOR; PMID 34199813]
UBA52+UBE2C complex activates RNFT1 [SIGNOR; PMID 34199813]
UBA52+UBE2D1 complex activates RNFT1 [SIGNOR; PMID 34199813]
UBA52+UBE2D2 complex activates RNFT1 [SIGNOR; PMID 34199813]
UBA52+UBE2D3 complex activates RNFT1 [SIGNOR; PMID 34199813]
UBA52+UBE2D4 complex activates RNFT1 [SIGNOR; PMID 34199813]
UBA52+UBE2E1 complex activates RNFT1 [SIGNOR; PMID 34199813]
UBA52+UBE2E2 complex activates RNFT1 [SIGNOR; PMID 34199813]
UBA52+UBE2E3 complex activates RNFT1 [SIGNOR; PMID 34199813]
UBA52+UBE2G1 complex activates RNFT1 [SIGNOR; PMID 34199813]
UBA52+UBE2G2 complex activates RNFT1 [SIGNOR; PMID 34199813]
UBA52+UBE2H complex activates RNFT1 [SIGNOR; PMID 34199813]
UBA52+UBE2I complex activates RNFT1 [SIGNOR; PMID 34199813]
UBA52+UBE2J1 complex activates RNFT1 [SIGNOR; PMID 34199813]
UBA52+UBE2J2 complex activates RNFT1 [SIGNOR; PMID 34199813]
UBA52+UBE2K complex activates RNFT1 [SIGNOR; PMID 34199813]
UBA52+UBE2L3 complex activates RNFT1 [SIGNOR; PMID 34199813]
UBA52+UBE2L5 complex activates RNFT1 [SIGNOR; PMID 34199813]
UBA52+UBE2L6 complex activates RNFT1 [SIGNOR; PMID 34199813]
UBA52+UBE2M complex activates RNFT1 [SIGNOR; PMID 34199813]
UBA52+UBE2N complex activates RNFT1 [SIGNOR; PMID 34199813]
UBA52+UBE2NL complex activates RNFT1 [SIGNOR; PMID 34199813]
UBA52+UBE2Q1 complex activates RNFT1 [SIGNOR; PMID 34199813]
UBA52+UBE2Q2 complex activates RNFT1 [SIGNOR; PMID 34199813]
UBA52+UBE2R2 complex activates RNFT1 [SIGNOR; PMID 34199813]
UBA52+UBE2S complex activates RNFT1 [SIGNOR; PMID 34199813]
UBA52+UBE2T complex activates RNFT1 [SIGNOR; PMID 34199813]
UBA52+UBE2U complex activates RNFT1 [SIGNOR; PMID 34199813]
UBA52+UBE2V1 complex activates RNFT1 [SIGNOR; PMID 34199813]
UBA52+UBE2V2 complex activates RNFT1 [SIGNOR; PMID 34199813]
UBA52+UBE2W complex activates RNFT1 [SIGNOR; PMID 34199813]
UBA52+UBE2Z complex activates RNFT1 [SIGNOR; PMID 34199813]
UBB+UBE2A complex activates RNFT1 [SIGNOR; PMID 34199813]
UBB+UBE2B complex activates RNFT1 [SIGNOR; PMID 34199813]
UBB+UBE2C complex activates RNFT1 [SIGNOR; PMID 34199813]
UBB+UBE2D1 complex activates RNFT1 [SIGNOR; PMID 34199813]
UBB+UBE2D2 complex activates RNFT1 [SIGNOR; PMID 34199813]
UBB+UBE2D3 complex activates RNFT1 [SIGNOR; PMID 34199813]
UBB+UBE2D4 complex activates RNFT1 [SIGNOR; PMID 34199813]
UBB+UBE2E1 complex activates RNFT1 [SIGNOR; PMID 34199813]
UBB+UBE2E2 complex activates RNFT1 [SIGNOR; PMID 34199813]
UBB+UBE2E3 complex activates RNFT1 [SIGNOR; PMID 34199813]
UBB+UBE2G1 complex activates RNFT1 [SIGNOR; PMID 34199813]
UBB+UBE2G2 complex activates RNFT1 [SIGNOR; PMID 34199813]
UBB+UBE2H complex activates RNFT1 [SIGNOR; PMID 34199813]
UBB+UBE2I complex activates RNFT1 [SIGNOR; PMID 34199813]
UBB+UBE2J1 complex activates RNFT1 [SIGNOR; PMID 34199813]
UBB+UBE2J2 complex activates RNFT1 [SIGNOR; PMID 34199813]
UBB+UBE2K complex activates RNFT1 [SIGNOR; PMID 34199813]
UBB+UBE2L3 complex activates RNFT1 [SIGNOR; PMID 34199813]
UBB+UBE2L5 complex activates RNFT1 [SIGNOR; PMID 34199813]
UBB+UBE2L6 complex activates RNFT1 [SIGNOR; PMID 34199813]
UBB+UBE2M complex activates RNFT1 [SIGNOR; PMID 34199813]
UBB+UBE2N complex activates RNFT1 [SIGNOR; PMID 34199813]
UBB+UBE2NL complex activates RNFT1 [SIGNOR; PMID 34199813]
UBB+UBE2Q1 complex activates RNFT1 [SIGNOR; PMID 34199813]
UBB+UBE2Q2 complex activates RNFT1 [SIGNOR; PMID 34199813]
UBB+UBE2R2 complex activates RNFT1 [SIGNOR; PMID 34199813]
UBB+UBE2S complex activates RNFT1 [SIGNOR; PMID 34199813]
UBB+UBE2T complex activates RNFT1 [SIGNOR; PMID 34199813]
UBB+UBE2U complex activates RNFT1 [SIGNOR; PMID 34199813]
UBB+UBE2V1 complex activates RNFT1 [SIGNOR; PMID 34199813]
UBB+UBE2V2 complex activates RNFT1 [SIGNOR; PMID 34199813]
UBB+UBE2W complex activates RNFT1 [SIGNOR; PMID 34199813]
UBB+UBE2Z complex activates RNFT1 [SIGNOR; PMID 34199813]
UBC+UBE2A complex activates RNFT1 [SIGNOR; PMID 34199813]
UBC+UBE2B complex activates RNFT1 [SIGNOR; PMID 34199813]
UBC+UBE2C complex activates RNFT1 [SIGNOR; PMID 34199813]
UBC+UBE2D1 complex activates RNFT1 [SIGNOR; PMID 34199813]
UBC+UBE2D2 complex activates RNFT1 [SIGNOR; PMID 34199813]
UBC+UBE2D3 complex activates RNFT1 [SIGNOR; PMID 34199813]
UBC+UBE2D4 complex activates RNFT1 [SIGNOR; PMID 34199813]
UBC+UBE2E1 complex activates RNFT1 [SIGNOR; PMID 34199813]
UBC+UBE2E2 complex activates RNFT1 [SIGNOR; PMID 34199813]
UBC+UBE2E3 complex activates RNFT1 [SIGNOR; PMID 34199813]
UBC+UBE2G1 complex activates RNFT1 [SIGNOR; PMID 34199813]
UBC+UBE2G2 complex activates RNFT1 [SIGNOR; PMID 34199813]
UBC+UBE2H complex activates RNFT1 [SIGNOR; PMID 34199813]
UBC+UBE2I complex activates RNFT1 [SIGNOR; PMID 34199813]
UBC+UBE2J1 complex activates RNFT1 [SIGNOR; PMID 34199813]
UBC+UBE2J2 complex activates RNFT1 [SIGNOR; PMID 34199813]
UBC+UBE2K complex activates RNFT1 [SIGNOR; PMID 34199813]
UBC+UBE2L3 complex activates RNFT1 [SIGNOR; PMID 34199813]
UBC+UBE2L5 complex activates RNFT1 [SIGNOR; PMID 34199813]
UBC+UBE2L6 complex activates RNFT1 [SIGNOR; PMID 34199813]
UBC+UBE2M complex activates RNFT1 [SIGNOR; PMID 34199813]
UBC+UBE2N complex activates RNFT1 [SIGNOR; PMID 34199813]
UBC+UBE2NL complex activates RNFT1 [SIGNOR; PMID 34199813]
UBC+UBE2Q1 complex activates RNFT1 [SIGNOR; PMID 34199813]
UBC+UBE2Q2 complex activates RNFT1 [SIGNOR; PMID 34199813]
UBC+UBE2R2 complex activates RNFT1 [SIGNOR; PMID 34199813]
UBC+UBE2S complex activates RNFT1 [SIGNOR; PMID 34199813]
UBC+UBE2T complex activates RNFT1 [SIGNOR; PMID 34199813]
UBC+UBE2U complex activates RNFT1 [SIGNOR; PMID 34199813]
UBC+UBE2V1 complex activates RNFT1 [SIGNOR; PMID 34199813]
UBC+UBE2V2 complex activates RNFT1 [SIGNOR; PMID 34199813]
UBC+UBE2W complex activates RNFT1 [SIGNOR; PMID 34199813]
UBC+UBE2Z complex activates RNFT1 [SIGNOR; PMID 34199813]

Intercellular roles and location: cell surface, intracellular, transmembrane